MNXR100893: Demand for ITP, Nuclear

Reaction: ITP [side 1] = ITP [side 2]
Mass and charge balanced. Transport between compartments.

The same reaction in each source database:
- BiGG DM_itp_n (Demand for ITP, Nuclear): ITP C10H11N4O14P3 [model boundary] = ITP C10H11N4O14P3 [nucleus]
- BiGG EX_itp_e (Exchange of ITP): ITP C10H11N4O14P3 [model boundary] = ITP C10H11N4O14P3 [extracellular]
- BiGG HMR_7898 (HMR 7898): ITP C10H11N4O14P3 [extracellular] = ITP C10H11N4O14P3 [cytosol]
- BiGG ITPtn (ITP nuclear transport): ITP C10H11N4O14P3 [nucleus] = ITP C10H11N4O14P3 [cytosol]
- VMH HMR_7897: ITP(3-) [cytosol] => ITP(3-) [mitochondrion]
- VMH HMR_7898: ITP(3-) [cytosol] => ITP(3-) [extracellular]
- VMH ITPtn: ITP(3-) [cytosol] => ITP(3-) [nucleus]
